PAF1 (Paf1, RNA polymerase II associated factor, homolog (S. cerevisiae))
Signalling relations curated in SPIKE. Organism: Homo sapiens.

- Member of: PAF (complex)
- Upstream: ATR regulates (effect not stated) PAF1 by phosphorylation. QIN [Mu 2007, PMID 17478428]
- Downstream: PAF1 activates (+) SUV39H1 by physical interaction [Yang 2010, PMID 19906718]